buthionine sulfoximine ethyl ester
Mus musculus, Comparative Toxicogenomics Database, MeSH C065566

Interactions in context:
- ABCC1 protein results in increased susceptibility to buthionine sulfoximine ethyl ester (PMID 12504668)
- buthionine sulfoximine ethyl ester promotes the reaction [ABCC1 protein results in increased export of Glutathione] (PMID 12504668)
